EC 1.14.21.4: salutaridine synthase (BRENDA)
Synonyms: (R)-reticuline dehydrogenase, (R)-reticuline oxidase (C-C phenol-coupling), CYP719B1, dehydrogenase, (R)-reticuline, EC 1.1.3.35, SalSyn, salutaridine synthase